Pathway figure: Selected details on the glucose and ketone body metabolism
Paper: Towards enhanced understanding of idiopathic ketotic hypoglycemia: a literature review and introduction of the patient organization, Ketotic Hypoglycemia International. Danielle Drachmann, et al. Orphanet J Rare Dis. 2021;16:173. PMC8045369, F1
Text mining of the figure suggests these Mus musculus genes: Tg, fa, ac

Caption: Selected details on the glucose and ketone body metabolism. Representation of selected details of the metabolism at the low insulin—high insulin counter-acting hormones state. Only cells of the liver, fat tissue and major fuel consuming organs are shown. Gluconeogenesis from amino acids, lactate/Cori cycle, and pathway details are omitted. Green line: Mitochondrial membrane. Blue circle: Citric acid cycle. Key enzymes in ketogenesis (arrows): (1) triglycerate lipase; (2) acetyl CoA carboxylase; (3) HMG CoA synthase. Key enzymes in ketolysis: (4) CoA-oxoacid transferase (SCOT); (5) michochondrial acetoacetyl CoA thiolase (MAT; beta-ketothiolase). Ac acetone, AcAc acetoacetate, ATP adenosine triphosphate, BOHB beta-hydroxybutyrate, FA fatty acids, OA oxaloacetate, TG triglyceride
